Curated chemical-gene interactions, Comparative Toxicogenomics Database
Organism: Chlorocebus aethiops

Interactions in context:
- the compound inhibits the reaction [cyclohexyl methylphosphonofluoridate results in decreased activity of ACHE protein] (PMID 18555982)
- the compound inhibits the reaction [S-(N,N-diethylaminoethyl) isobutyl methylphosphothiolate results in decreased activity of ACHE protein] (PMID 18555982)
- the compound inhibits the reaction [Soman results in decreased activity of ACHE protein] (PMID 18555982)

Compound: HLo 7 (MeSH C058577)
